Hydrogen Oxidation

ModelSEED biochemistry holds 3 reactions in this class.

Broader classes: Chemoautotrophic Energy Metabolism; Generation of Precursor Metabolite and Energy

Pathways whose reactions all fall in this class (5):
- hydrogen oxidation I (aerobic) (1 reactions)
- hydrogen oxidation II (aerobic, NAD) (1 reactions)
- hydrogen oxidation III (anaerobic, NADP) (1 reactions)
- hydrogen production II (1 reactions)
- hydrogen production IV (1 reactions)